An enzyme

[Reaction]
- 2-aminomuconate + H2O = (3E)-2-oxohex-3-enedioate + NH3

[Reactions in KEGG]
- 2-Aminomuconate + H2O <=> gamma-Oxalocrotonate + Ammonia (R03887)

[Substrates]
- 2-aminomuconate; H2O

[Products]
- (3E)-2-oxohex-3-enedioate; NH3

[Pathways]
- Tryptophan metabolism (map00380)
- Metabolic pathways (map01100)

Name of this enzyme: 2-aminomuconate deaminase
EC 3.5.99.5
Class: Hydrolases > Acting on carbon-nitrogen bonds, other than peptide bonds > In other compounds
Systematic name: 2-aminomuconate aminohydrolase
Also called: amnD (gene name); nbaF (gene name)

[Comment]
- 2-Aminomuconate is an intermediate in the bacterial biodegradation of nitrobenzene. The enzyme has been isolated from several species, including Pseudomonas pseudocaligenes JS45, Pseudomonas fluorescens KU-7, Pseudomonas sp. AP3 and Burkholderia cenocepacia J2315. The reaction is spontaneous in acid conditions.

[Orthologs]
- 2-aminomuconate deaminase (amnD, K15067)

[History]
- EC 3.5.99.5 created 2000, modified 2012

[References]
- He Z and Spain JC. Studies of the catabolic pathway of degradation of nitrobenzene by Pseudomonas pseudoalcaligenes JS45: removal of the amino group from 2-aminomuconic semialdehyde. Appl Environ Microbiol 63:4839-43 (1997) PMID:9471964
- He Z and Spain JC. A novel 2-aminomuconate deaminase in the nitrobenzene degradation pathway of Pseudomonas pseudoalcaligenes JS45. J Bacteriol 180:2502-6 (1998) PMID:9573204
- Takenaka S et al. Complete nucleotide sequence and functional analysis of the genes for 2-aminophenol metabolism from Pseudomonas sp. AP-3. Arch Microbiol 174:265-72 (2000) PMID:11081795
- Muraki T et al. Prokaryotic homologs of the eukaryotic 3-hydroxyanthranilate 3,4-dioxygenase and 2-amino-3-carboxymuconate-6-semialdehyde decarboxylase in the 2-nitrobenzoate degradation pathway of Pseudomonas fluorescens strain KU-7. Appl Environ Microbiol 69:1564-72 (2003) PMID:12620844
